Inflammation in the gouty joint
The role of the NLRP3 inflammasome in gout. Sarah R Kingsbury, et al. J Inflamm Res. 2011;4:39-49. PMC3218743, Figure 2

Inflammation in the gouty joint. Multiple steps in the inflammatory pathway are initiated by MSU deposition in the joint. MSU crystals are recognized by the pattern recognition receptors of the innate immune system, such as the TLRs and are phagocytosed by macrophages. Intracellular MSU crystals are recognized by the NLRP3 inflammasome (a multiprotein complex composed of a C-terminal LRR ‘sensor’ domain, a central nucleotide-binding domain (NACHT domain), which regulates self-oligomerization and an N-terminal PYD) resulting in oligomerization of NLRP3 and cleavage of procaspase-1 to caspase-1. Cathepsin B, ROS, and K+ efflux (stimulated by ATP accumulation) are also understood to have some involvement in the activation and oligomerization of NLRP3 following MSU internalization. Caspase-1 in turn cleaves inactive proIL-1β, transcribed in a NF-κβ-dependent manner following TLR stimulation, to produce active IL-1β, which is released into the extracellular joint fluid. IL-1β activates IL1 receptors on endothelial cells and resident macrophages within the joint, resulting in signal transduction and gene activation and leading to the secretion of an array of proinflammatory cytokines and chemokines. These in turn recruit and activate leukocytes into the joint thereby amplifying the inflammatory cascade.Abbreviations: ASC, apoptosis-associated speck-like protein containing a CARD; CARD, caspase recruitment domain; PYD, Pyrin domain; IL, interleukin; LRR, leucine-rich repeat; MSU, monosodium urate; MyD88, myeloid differentiation primary response gene (88); NACHT, domain present in neuronal apoptosis inhibitor protein (NAIP) major histocompatibility complex class II transactivator; NF-κβ, nuclear factor κβ; NLRP, NACHT domain, LRR domain, and Pyrin domain-containing protein; ROS, reactive oxygen species; TLR, Toll-like receptor.

Text mining of the figure suggests these Homo sapiens genes: MYD88, ATR, NLRP3
